Curated chemical-gene interactions, Comparative Toxicogenomics Database
Organism: organism not stated

Interactions in context:
- the compound binds to and results in decreased activity of HTR3A protein (PMID 10648343)

Effects on cell and tissue processes:
- the compound results in decreased serotonin-gated cation-selective signaling pathway (PMID 34654991)

Compound: Ondansetron (MeSH D017294)
